A human signalling or metabolic network element (an asterisk marks a variant)

[Definition]
Carnitine(blood) -- SLC22A5 -> Carnitine

[Steps]
1. Carnitine(blood) (L-Carnitine) is converted or moved to Carnitine (L-Carnitine) by SLC22A5.

[Metabolites]
* L-Carnitine (C00318)

[Genes]
* SLC22A5; solute carrier family 22 member 5 (GeneID 6584)

Name of this network: Transport of carnitine
KEGG network element N00812, Homo sapiens
Type: Reference

[Network maps]
* beta-Oxidation in mitochondria (nt06020)
